EC 3.5.2.B3: (-)-gamma-lactamase (BRENDA)

Yang, M.; Gao, Q.; Wu, S.; Wang, J.; Zheng, G. Characterization of a recombinant (-)gamma-lactamase from Microbacterium hydrocarbonoxydans (2012), Biotechnol. Lett., 34, 275-279.
Organisms: Microbacterium hydrocarbonoxydans
Protein: E3SVS0 (additionally acts as amidase, EC 3.5.1.4)
Substrates and products: (1R,4S)-2-azabicyclo[2.2.1]hept-5-en-3-one + H2O -> (1S,4R)-4-aminocyclopent-2-ene-1-carbaldehyde
Activators (+): dithiothreitol (1 mM, 130% of initial activity); EDTA (1 mM, 110% of initial activity)
Subunits: dimer (2 * 31300, calculated, 2 * 33000, SDS-PAGE)
Molecular weight: 31300 Da (2 * 31300, calculated, 2 * 33000, SDS-PAGE); 33000 Da (2 * 31300, calculated, 2 * 33000, SDS-PAGE); 65000 Da (PAGE); 65300 Da (gel filtration)
pH optimum: 6.5 (assay at); 8
Temperature optimum: 60 °C
pI: 4.7 (calculated)
Thermal stability: 75 °C (half-life 30 min)
Crystal structure: the catalytic triad of the (-)-gamma-lactamase is comprised of residues Ser98, Asp230, and His259 and an oxyanion hole is formed by Tyr32 and Met99 according to the alignment results
Cloning: expression in Escherichia coli
Names used: (-)-gamma-lactamase